Pathway: L-lysine biosynthesis via DAP pathway
Organism: Sinorhizobium medicae (strain WSM419) (Ensifer medicae)

Class: Amino-acid biosynthesis

Sub-pathway: (S)-tetrahydrodipicolinate from L-aspartate
Step 4 of 4: 4-hydroxy-tetrahydrodipicolinate reductase, gene dapB (Smed_3371), UniProt A6UEW2, EC 1.17.1.8
  (S)-2,3,4,5-tetrahydrodipicolinate + NAD(+) + H2O = (2S,4S)-4-hydroxy-2,3,4,5-tetrahydrodipicolinate + NADH + H(+) [RHEA:35323]
  (S)-2,3,4,5-tetrahydrodipicolinate + NADP(+) + H2O = (2S,4S)-4-hydroxy-2,3,4,5-tetrahydrodipicolinate + NADPH + H(+) [RHEA:35331]
  Location: Cytoplasm
  Evidence for the pathway: by sequence model

Sub-pathway: LL-2,6-diaminopimelate from (S)-tetrahydrodipicolinate (succinylase route)
Step 1 of 3: 2,3,4,5-tetrahydropyridine-2,6-dicarboxylate N-succinyltransferase, gene dapD (Smed_0069), UniProt A6U5J9, EC 2.3.1.117
  (S)-2,3,4,5-tetrahydrodipicolinate + succinyl-CoA + H2O = (S)-2-succinylamino-6-oxoheptanedioate + CoA [RHEA:17325]
  Location: Cytoplasm
  Evidence for the pathway: by sequence model
Step 3 of 3: Succinyl-diaminopimelate desuccinylase, gene dapE (Smed_0061), UniProt A6U5J1, EC 3.5.1.18
  N-succinyl-(2S,6S)-2,6-diaminopimelate + H2O = (2S,6S)-2,6-diaminopimelate + succinate [RHEA:22608]
  Cofactors: Zn(2+), Co(2+)
  Function: Catalyzes the hydrolysis of N-succinyl-L,L-diaminopimelic acid (SDAP), forming succinate and LL-2,6-diaminopimelate (DAP), an intermediate involved in the bacterial biosynthesis of lysine and meso-diaminopimelic acid, an essential component of bacterial cell walls.
  Evidence for the pathway: by sequence model
